potassium chromate(VI) (part 1 of 10)
Homo sapiens, Comparative Toxicogenomics Database, MeSH C027373

Potassium chromate(VI) results in decreased expression of mRNA:
- AAMDC, AASDH, ABCC10, ABCC5, ABCD3, ABCE1, ABHD6, ABR, ACADM, ACAP2, ACOT13, ACTR10, ADAM19, ADAMTS12, ADAMTS15, ADAMTS5, ADARB1, ADAT1, ADRA1B, ADSS2, AFF1, AFG1L, AGAP1, AGL, AGPS, AGTR1, AJUBA, AKAP13, AKIP1, AKR1C3, AKT3, AKTIP, ALDH3A2, ALG14, ALG6, ALG8, ALPK2, AMMECR1, ANAPC10, ANAPC4, ANAPC7, ANKIB1, ANKMY2, ANKRD26, ANKRD36, ANKRD44, ANO4, AOPEP, AP1S3, AP2A2, AP5S1, APBB2, APH1B, APOL2, APPL2, AQR, ARAP3, ARFGEF1, ARHGAP10, ARHGAP11A, ARHGAP12, ARHGAP18, ARHGAP20, ARHGAP21, ARHGAP24, ARHGAP28, ARHGAP29, ARHGAP42, ARHGEF26, ARHGEF28, ARHGEF3, ARL15, ARMC1, ARMC9, ARNT, ARRB1, ARSI, ARSJ, ARV1, ASAP1, ASAP2, ASCC3, ASF1A, ASH2L, ASPM, ATAD2B, ATE1, ATG10, ATG4A, ATG4C, ATG5, ATL1, ATP10D, ATP1B1, ATP2B1, ATP2B4, ATP7B, ATP8B1, ATR, ATXN2, ATXN3, ATXN7L1, AURKA, B3GLCT, BAG2, BAZ1A, BAZ2B, BBS10, BBS2, BBS4, BBX, BCL3, BDKRB1, BIN3, BIRC3, BLID, BLTP1, BLVRA, BMAL1, BMP2K, BMP4, BMPER, BMPR1A, BOLA1, BORA, BRCA1, BRCA2, BRD10, BRIP1, BRWD3, BTBD8, BTF3L4, BTN3A1, BTN3A2, BTN3A3, BTRC, BUB1, C14orf119, C1GALT1, C1orf21, C2CD3, C2CD5, C6orf47, CAMK2D, CAMKMT, CAPRIN2, CARMIL1, CARNMT1, CASD1, CASP1 (PMID 22079256)
- CASP6, CASP8, CAV2, CAVIN2, CBLB, CBY1, CC2D1B, CC2D2A, CCDC125, CCDC126, CCDC138, CCDC167, CCDC18, CCDC71, CCDC77, CCDC91, CCHCR1, CCL2, CCNB1, CCNF, CCNY, CCSER2, CD14, CD2AP, CD58, CDC25C, CDC27, CDC42EP3, CDC42SE2, CDC73, CDCA3, CDIN1, CDK17, CDK5RAP2, CDK6, CDKL5, CDKN1B, CDON, CEBPD, CEMIP2, CENPA, CENPE, CENPI, CENPP, CEP112, CEP128, CEP15, CEP170, CEP290, CEP41, CEP70, CEP83, CEPT1, CETN3, CFB, CFLAR, CHAC1, CHAC2, CHCHD1, CHD6, CHD7, CHD9, CHMP6, CHST11, CHST15, CISD1, CKAP5, CKS2, CLASP1, CLDN7, CLMN, CLMP, CLOCK, CLPB, CLTCL1, CMAS, CMIP, CNKSR2, CNKSR3, CNNM1, CNOT11, CNOT2, CNOT6L, CNTLN, COA3, COA6, COG2, COG6, COG7, COP1, COQ2, COQ5, COQ9, COX17, COXFA4L3, CPA3, CPEB2, CPLANE1, CPNE8, CPSF3, CPTP, CRADD, CREB1, CREB3L1, CROT, CRYAB, CRYZL1, CSPG4, CTIF, CTNS, CTPS1, CTPS2, CXCL1, CXCL10, CXXC5, CYB561D2, CYP1B1, CYREN, CYRIB, CYTH3, DAAM1, DAB2, DAPK1, DAPK3, DARS2, DCBLD1, DCLK2, DCLRE1A, DCUN1D4, DDHD1, DDX10, DDX60, DENND2B, DENND2D, DENND3, DENND4A, DENND4C, DENND6A, DENR, DEPDC4, DEPDC7, DET1, DGKD, DGKH, DHX32, DHX35, DHX57, DIAPH3, DIMT1, DIO2 (PMID 22079256)
- DIP2A, DIP2B, DIS3L, DISP1, DIXDC1, DKK1, DLD, DLEU2, DLG1, DLGAP5, DLK2, DMAP1, DMXL1, DMXL2, DNA2, DNAAF19, DNAAF2, DNAJB4, DNAJB5, DNAJC13, DNAJC14, DNAJC19, DNAJC28, DNM3, DNMT3B, DNPEP, DNTTIP1, DOCK10, DOCK11, DOCK7, DOCK9, DOK1, DOP1B, DPH6, DPP4, DRAM1, DROSHA, DSCC1, DSE, DST, DTD2, DTNBP1, DTWD2, DUS2, DYNC2I1, DYNLT1, DZIP3, EBAG9, ECI2, ECT2, EDEM3, EDNRB, EEA1, EEF2K, EEIG2, EFHC1, EFL1, EFNA1, EFNA4, EFNA5, EFR3A, EFR3B, EGFR, EHBP1, EHHADH, EHMT1, EIF2AK4, EIPR1, ELAC1, ELAVL2, ELF1, ELL2, ELOVL1, ELOVL2, ELP4, EMC2, EMG1, EML4, EPB41L4B, EPG5, EPHA4, EPN2, EPS8, EPSTI1, ERC1, ERCC4, ERCC6L2, ERGIC2, ERICH1, ERLEC1, ERMARD, ESD, ETAA1, ETFRF1, ETV6, EXOC1, EXOC2, EXOC4, EXOC6, EXPH5, EYA2, FADD, FADS3, FAIM, FAM110B, FAM114A1, SIRAL1, FAM3C, FAM50B, FAM76A, FAN1, FANCC, FANCM, FAR2, FARS2, FASTKD1, FASTKD2, FAT1, FAT4, FBH1, FBN1, FBXL2, FBXL4, FBXL5, FBXL7, FBXO48, FCHO2, FCHSD2, FER, FERMT2, FGD6, FGF12, FGF2, FIRRM, FLRT2, FMNL2, FNBP1L, FNDC3A, FNDC3B, FOCAD, FOXP1, FRMD6, FRY, FRYL, FUT8, FXN, FYN, FZD2, G2E3, GAB1 (PMID 22079256)
- GAB2, GABRE, GALM, GALNT1, GASK1B, GATB, GBE1, GBP2, GBP3, GBP4, GCA, GCNT1, GCNT2, GDPD1, GEMIN6, GFPT2, GIGYF2, GIN1, GINS1, GIT2, GLCCI1, GLI2, GLI3, GLIS3, GLMN, GLRX2, GLS, GLT8D1, GMPR, GNAI1, GNAQ, GNE, GNPTAB, GOLGA1, GOLIM4, GPHN, GPR160, GPR180, GPR39, GPR87, GPRC5B, GPSM2, GRAMD1B, GRAMD2B, GREB1L, GRK3, GSAP, GSDME, GSK3B, GSTA4, GTF2H5, GTF2IRD1, GTF3C2, GTPBP2, H1-0, H1-1, H1-2, H1-3, H1-5, H2AC21, H2AC6, H2BC14, H2BC9, HACD4, HAUS1, HDAC8, HEATR3, HEATR5A, HEATR5B, HEATR6, HEG1, HEMK1, HERC1, HERC4, HERC6, HERPUD2, HGSNAT, HIBCH, HIF1AN, HIKESHI, HIP1, HIVEP1, HIVEP2, HLCS, HLTF, HMGCS1, HMGN3, HMMR, HMOX2, HOMER1, HPF1, HPS3, HPS5, HSD17B7P2, HSDL2, HSPA4L, HTATIP2, HTR1D, HTRA2, HYLS1, IBTK, ICOSLG, IDE, IFIH1, IFIT1, IFIT3, IFIT5, IFT46, IFT70B, IFT74, IFT80, IFT81, IFT88, IGF1R, IGF2BP3, IKBKB, IKBKG, IKZF2, IL10RB, IL1A, IL1R1, IL6, IL7, IL7R, IMMP1L, INPP5A, INSIG1, INTS10, INTS8, INTS9, INTU, INVS, IPO11, IRAK1BP1, IRAK3, IREB2, IRF2, ISCA2, ITCH, ITGA4, ITGA6, ITGB3BP, ITPR2, ITSN1, IWS1, JAK2, JARID2, KANK1, KAT14, KAT2B (PMID 22079256)
- KAT5, KAT6B, KATNAL1, KATNBL1, KATNIP, KAZN, KCNMB4, KCTD16, KDELR3, KDM4C, KHK, KIAA0586, KIAA1328, KIF13A, KIF14, KIF15, KIF16B, KIF18A, KIF20B, KIF4A, KIFAP3, KIT, KLF7, KLHDC2, KLHDC3, KLHL12, KLHL20, KLHL9, KMT2C, KNSTRN, KNTC1, KRIT1, L3MBTL3, LACTB, LACTB2, LAMTOR2, LDAH, LDLR, LDLRAD3, LGR4, LHFPL6, LIG3, LIMD1, LIN9, LMAN2L, LMBR1, LMBRD1, LMNB1, LNPEP, LPAR4, LPCAT4, LRBA, LRCH1, LRCH3, LRP11, LRR1, LRRC28, LRRC40, LRRC49, LRRC61, LRRC7, LRRC8D, LRRCC1, LRSAM1, LSM10, LSM6, LXN, LYPD6, LYST, LZTR1, M1AP, MACF1, MACROH2A2, MAGI1, MAL2, MALT1, MAML2, MANEA, MAP2K6, MAP3K1, MAP3K8, MAP4K3, MAPK14, MARCHF3, MAT2A, MBD5, MBNL2, MBOAT1, MCOLN2, MCTS1, MCU, MED11, MED12L, MED13L, MED7, MEDAG, MEIS2, MELK, METTL15, METTL18, METTL4, METTL8, MFN1, MGARP, MGAT5, MICU3, MID1, MIER1, MIPOL1, MIS18A, MITF, MKLN1, MKX, MLH1, MLLT10, MMACHC, MNS1, MOCOS, MON2, MOSPD2, MOV10, MPHOSPH6, MPHOSPH9, MPI, MRE11, MRPL16, MRPL33, MRPL46, MRPS11, MRPS18A, MRTFB, MSH2, MSL3B, MSMO1, MTERF3, MTFMT, MTFP1, MTM1, MTRES1, MTX2, MX1, MX2, MYBL1, MYCBP2, MYEF2, MYH10, MYO10, MYO1B, MYO1E, MYO6 (PMID 22079256)
- MYO9A, MYPN, NAA15, NADK2, NAE1, NAGK, NAPEPLD, NAPG, NARS2, NAT1, NAT10, NBAS, NBEAL1, NBN, NCAPD3, NCAPH, NCK1, NCOA1, NCOA2, NCOA7, NDC80, NDST2, NDUFAF1, NDUFV2, NEDD1, NEDD4, NEDD4L, NEIL3, NEK1, NEK3, NEK6, NF1, NFIA, NFKB1, NFS1, NFX1, NFYB, NGLY1, NIF3L1, NIT1, NLK, NME7, NMI, NNMT, NOC3L, NPEPPS, NR2C2AP, NR3C1, NREP, NRG1, NRIP1, NSF, NSL1, NSMCE2, NSMCE4A, NSUN6, NUAK1, NUBP1, NUDCD1, NUDT12, NUF2, NUMB, NUP107, NUP133, NUP160, NUP37, NUP85, NUP98, OAS1, ODAD2, ODF2L, OGDH, OGT, OIP5, OLFML2B, OLR1, OPHN1, ORAI2, ORMDL2, OSBPL3, OSGEP, OSGEPL1, OXSM, PAAF1, PAGR1, PALS2, PARG, PARP12, PARP4, PARP8, PARP9, PARVG, PBRM1, PBX2, PCCA, PCDH18, PCID2, PDCD10, PDCD5, PDE7B, PDGFC, PDGFRB, PDHB, PDLIM5, PDS5B, PEAK1, PEX11B, PEX2, PEX3, PHACTR2, PHACTR4, PHF11, PHF19, PHIP, PHLDB1, PIAS1, PIBF1, PICALM, PICK1, PIGF, PIGP, PIGV, PIK3CB, PIK3CD, PIP4K2A, PKD2, PKN2, PKP2, PLCE1, PLD1, PLEK2, PLEKHA5, PLEKHA7, PLGRKT, PLK2, PLPP1, PLPP3, PLS1, PLXNA2, PMP22, PMS1, PNPT1, POC1A, POC5, POLA2, POLE2, POLI, POLR3B, POLR3H, POP1 (PMID 22079256)
- POP5, POT1, PPFIBP1, PPIL2, PPIP5K2, PPME1, PPP1R12A, PPP2R3A, PPP2R3C, PPP3CC, PPP4R4, PPP6R3, PPWD1, PREB, PRELID2, PRICKLE2, PRIM1, PRIM2, PRIMPOL, PRKCH, PRKD1, PRLR, PRMT3, PRORP, PRPSAP2, PRSS23, PRUNE1, PRXL2C, PSG3, PSIP1, PSME3IP1, PSRC1, PTER, PTK2, PTPN12, PTPN13, PTPN3, PTPN4, PTPRE, PTPRJ, PTRH1, PTX3, PUDP, PUS10, PUS7, PUS7L, PWP1, PXMP4, QTGAL, RAB1A, RAB27B, RAB28, RAB31, RAB3GAP2, RAB3IP, RABGAP1, RABGAP1L, RAD50, RAD51, RAD51B, RAD51C, RALGAPA2, RALGPS2, RAPGEF2, RAPGEF6, RARRES1, RARS1, RASAL2, RASGRP3, RASSF8, RBFOX2, RBM23, RBM45, RBMS1, RBX1, RCAN3, RECK, REV3L, RFLNA, RFT1, RFX3, RFXANK, RGL1, RGS4, RHBDL2, RHOBTB1, RIC1, RIDA, RIGI, RIOX2, RMDN1, RMND5B, RNASEH2A, RNF115, RNF13, RNF144B, RNF170, RNF180, RNF182, RNF19A, RNF213, RNF216, RNF217, RNF26, RNFT1, RNGTT, ROCK2, ROR2, RPGRIP1L, RPL39L, RPS6KA3, RPS6KA5, RPS6KC1, RPTOR, RPUSD3, RTKN2, RTL3, RTN4IP1, RTTN, RUFY1, RUNX2, RWDD2A, S100A3, S100PBP, SACM1L, SAMD9, SAMD9L, SANBR, SASH1, SASS6, SAYSD1, SCAI, SCAPER, SCLY, SCRN3, SCYL3, SDHAF2, SEC14L1, SEC22A, SEMA6D, SENP7, SERAC1, SERPINB1, SERPINB9, SERTAD3, SESTD1, SFMBT1, SGMS1, SGO2, SH2D4A (PMID 22079256)
- SH3PXD2B, SHLD2, SHMT1, SHOC2, SHTN1, SIGIRR, SIM1, SIPA1L1, SIPA1L2, SKIC8, SKP2, SLC10A7, SLC16A13, SLC16A3, SLC17A5, SLC25A12, SLC25A13, SLC25A20, SLC25A46, SLC26A2, SLC27A2, SLC27A4, SLC30A4, SLC33A1, SLC35A1, SLC35A5, SLC35B2, SLC35D2, SLC35D4, SLC35E3, SLC35F5, SLC35G1, SLC38A4, SLC38A6, SLC38A9, SLC39A10, SLC40A1, SLC41A2, SLC43A3, SLC46A3, SLC4A7, SLC50A1, SLC5A3, SLC5A6, SLC66A1LP, SLC6A6, SLCO3A1, SLMAP, SLX4IP, SLX9, SMAD1, SMAD3, SMAD6, SMARCA1, SMARCA2, SMARCAD1, SMARCAL1, SMARCB1, SMC2, SMC6, SMCO4, SMIM8, SMUG1, SNAPIN, SNRNP40, SNUPN, SNX13, SNX24, SNX25, SNX29, SNX4, SNX8, SNX9, SOS2, SP100, SPAG16, SPAST, SPC24, SPCS3, SPG11, SPIRE1, SPRYD3, SPTLC2, SQLE, SQOR, SRBD1, SRGAP1, SRGAP2, SRI, SRPK2, SSBP2, SSBP3, SSH1, SSH2, ST6GALNAC2, ST6GALNAC5, STAG1, STAG2, STAM2, STAMBPL1, STARD13, STAT1, STAT2, STAU2, STK10, STK17A, STK3, STK36, STK38, STK38L, STK4, STK40, STPG1, STRADA, STRADB, STRN, STX11, STX17, STX4, STX7, STXBP3, STXBP5, STXBP6, SUOX, SUPT3H, SVBP, SWT1, SYNC, SYNE2, SYNJ2, SYT14, SYTL4, TACO1, TACSTD2, TADA2A, TAF1B, TANC1, TANC2, TANGO6, TAOK3, TARS2, TASOR, TASP1, TBC1D10A, TBC1D12, TBC1D19, TBC1D2, TBC1D32, TBL1XR1, TBX18 (PMID 22079256)
- TCEAL8, TCEANC2, TCF4, TCP11L1, TDP1, TDRD3, TDRD7, TEAD4, TEC, TEFM, TET2, TEX2, TEX30, TFB1M, TFCP2, TFDP2, TGFBR1, TGFBR3, TGIF1, THOC1, THOC2, THYN1, TIA1, TIAM1, TIGD2, TINF2, TJP2, TK2, TLCD1, TLCD4, TLE1, TLE4, TLR3, TM4SF1, TMCC1, TMEM117, TMEM120B, TMEM131L, TMEM135, TMEM138, TMEM14A, TMEM154, TMEM164, TMEM165, TMEM167A, TMEM171, TMEM177, FAABTP, TMEM267, TMEM37, TMEM60, TMEM62, TMEM67, TMTC1, TNFAIP2, TNFAIP8, TNFRSF12A, TNFRSF19, TNFRSF9, TNFSF10, TNIK, TNRC6B, TNS3, TOX, TP53BP1, TPD52L1, TPST1, TPST2, TRAF3IP2, TRAF5, TRAM2, TRANK1, TRAPPC11, TRAPPC12, TRAPPC3, TRDMT1, TRERF1, TRIM21, TRIM22, TRIM24, TRIM37, TRIM44, TRIM5, TRIM59, TRIOBP, TRIP13, TRMT10A, TRMT2B, TRPC4AP, TSPAN15, TSPAN18, TSPAN5, TTC27, TTC8, TTK, TTLL1, TUBD1, TUBGCP5, TULP4, UACA, UBA3, UBA7, UBE2D4, UBE2Q2, UBE2Z, UBR1, UBR2, UBR3, UBTF, UFL1, UGCG, ULK3, UNC50, UPRT, UQCC2, USP13, USP24, USP25, USP32, USP34, USP6NL, USP9X, UTP6, UTRN, UVRAG, VAMP8, VANGL1, VAV2, VKORC1L1, VMA12, VPS13A, VPS13B, VPS13C, VPS13D, VPS25, VPS33B, VPS50, VPS54, VPS8, VRK1, WARS2, WASHC4, WASHC5, WBP4, WDFY2, WDFY3, WDHD1, WDR12, WDR19, WDR25 (PMID 22079256)
- WDR4, WDR44, WDR7, WDR70, WNT5A, WWP1, XPO1, XPO6, XPR1, XRCC4, XYLB, XYLT2, YAE1, YEATS4, YIPF4, YTHDC2, ZBED10P, ZBTB38, ZC2HC1A, ZCCHC9, ZDHHC13, ZDHHC16, ZFAND6, ZFAT, ZFYVE16, ZFYVE19, ZHX3, ZMIZ1, ZMYM2, ZMYM4, ZMYND8, ZNF217, ZNF252P, ZNF280C, ZNF280D, ZNF287, ZNF302, ZNF32, ZNF354A, ZNF382, ZNF429, ZNF438, ZNF485, ZNF512B, ZNF518A, ZNF583, ZNF609, ZNF623, ZNF624, ZNF641, ZNF678, ZNF681, ZNF691, ZNF804A, ZNF827, ZNF85, ZRANB3, ZYG11B (PMID 22079256)
- ABCC3, ABCD1, ABHD18, ABHD2, ABHD4, ABI3BP, ABLIM1, ABRAXAS1, ACOT2, ACSL5, ADA, ADAM12, ADAM32, ADAMTS3, ADAMTSL3, ADD3, ADGRG1, ADGRG6, ADGRL2, ADH5, ADI1, AFAP1, AGPAT4, AHNAK2, ALDH1A3, ALDH1L2, ALOX5AP, AMIGO2, ANKRA2, ANKRD50, ANPEP, ANXA3, AOX1, APBB1IP, AR, ARAP2, ARB2A, ARHGAP31, ARHGDIB, ARHGEF9, ARL6IP5, ARMCX3, ARMCX5, ARRDC3, ARSK, ATL3, ATOH8, ATOSA, ATOSB, ATP5ME, ATP6AP1, ATP6AP2, ATP7A, ATRX, ATXN1, B2M, B3GNT5, B4GALNT1, BACE1, BBS9, BCOR, BGN, BHLHE40, BMP1, BMPR2, BNC2, BRCC3, BST1, C1GALT1C1, C2, C20orf96, C21orf91, C3, C4orf33, C4orf46, C5orf63, CACNB3, CACNG4, CADM3, CAMK1D, CARD16, CASK, CBR4, CCDC15, CCDC32, CCDC68, CCPG1, CD109, CD200, CD24, CD74, CDC42BPA, CDH4, CDK14, CDKL2, CDKN2C, CDYL2, CENPC, CENPK, CEP44, CETN2, CFDP1, CHIC2, CHST3, CIB2, CLN5, CLN8, CLU, CMTM3, COL4A1, COL4A2, COL4A5, COL5A1, COL5A2, COL8A1, COMMD3, CORO2B, COX7B, CPE, CPED1, CPNE2, CRIP2, CRISPLD2, CRYBG1, CTDSPL, CTSS, CUZD1, CXCL8, CXorf38, CYP27C1, CYP2R1, DACT1, DCPS, DCTN6, DDX3Y, DDX60L, DGKI, DHRS1, DIAPH2, DNAJC15, DNASE1L1, DNER, DOCK4, DOCK5, DPPA3, DPY19L3, DSP, DTNA, DUSP16, DUSP4 (PMID 22714537)
- DYNLT3, DYSF, EDN1, EFEMP2, EIF1AY, EIF4E3, ELF2, EMB, EMD, EML1, ENAH, ENPP2, ENTPD4, ENTPD5, EOGT, EOLA2, EPGN, EPHB2, ERAP1, ERAP2, EREG, ETHE1, EXOSC8, EYA1, EYA4, F2RL1, FAM120C, FAM149B1, FAM177A1, ZBED11, FAM3A, FAM50A, FAP, FBLIM1, FBLN1, FBXO22, FBXO32, FGD4, FHDC1, FHIP1A, FHL1, FIGN, FLI1, FLNA, FMN1, FMR1, FNIP2, FRG1, FRMD5, FSTL3, FUNDC2, GAB3, GALC, GALNT10, GALNT2, GALNT5, GALNT7, GAS6, GBP1, GDI1, GEM, GFUS, GLCE, GLIPR1, GLIPR2, GLRB, GLRX, GNPDA2, GPC6, GPR137C, GPR176, GPRASP1, GRB10, GUSBP11, GXYLT2, GYPC, H2BC3, H3C12, H4C6, HACD1, HAUS4, HAUS7, HBEGF, HCG27, HCLS1, HCP5, HEBP2, HERC3, HHIP, HLA-F, HLF, HMGB3, HMGCR, HMGN4, HOXB2, HPSE, HRH1, HSPA2, HSPG2, HTRA1, IAH1, ID1, IDH2, IDH3G, IDS, IFFO2, IFITM10, IFNE, IGFBP4, IGFBP7, IGFL1, IL11, IL13RA1, IL1RAP, IL32, INPP4B, INTS6L, IQGAP3, IRAK1, IRF2BPL, ITFG1, ITGA11, ITGA5, ITGAV, ITGB3, ITGB4, ITGBL1, ITPK1, ITPRIP, JAG1, JAZF1, JMJD8, JPX, JUNB, KCTD14, KDM5D, KGD4, KHDRBS3, KIAA1217, KIDINS220, KIR3DS1, KITLG, KLF11, KLF6, KLHL4, KLHL5, L3HYPDH, LAGE3, LAMB1, LAMC1 (PMID 22714537)
- LAMC2, LAMTOR3, LARP7, LDOC1, LETM2, LIF, LINC00312, LMCD1, LOXL1, LPAR6, LPCAT2, LPIN1, LPXN, LRIG3, LRP1, LRP12, LTBP2, LY75, MAGEH1, MAMLD1, MANSC1, MAP1B, MAP2, MAP2K5, MAP7D3, MARCHF1, MARVELD2, MCC, MCL1, MED14, MEGF6, MEIS1, MFHAS1, MGST2, MIR31HG, MIR99AHG, MLKL, MLLT11, MMD, MMP16, MMP2, MPDZ, MPP1, MPP4, MRC2, MSC, MSH3, MSLN, MTCP1, MTMR1, MTMR6, MUC1, MXD4, NAAA, NCF2, NDUFA1, NEGR1, NETO2, NFIB, NLRC5, NMT2, NPR3, NPTN, NQO1, NR3C2, NRN1, NSDHL, NT5DC2, NUAK2, NUPR1, OCIAD2, OGFRL1, OR1D5, OR2A9P, P4HA3, PAG1, PAK3, PALLD, PAPSS1, PAWR, PCBP4, PDCD4, PDE8A, PDGFA, PDGFB, PDLIM4, PDZD2, PEAR1, PER3, CPQ, PGF, PGM2L1, PHKB, PIGB, PIGC, PIK3IP1, PIK3R3, PIN4, PITPNC1, PLAU, PLCD1, PLEKHA2, PLEKHG2, PLEKHG4, PLEKHO1, PLPP4, PLS3, PLXNA3, PMEPA1, POSTN, PPP2CB, PRAG1, PRICKLE1, PRKAG2, PRKCE, PRKY, PROS1, PRR16, PRRG1, PRUNE2, PSMB10, PSMB8, PTHLH, PTPN21, PTPRG, PXDC1, QPCT, RAB11FIP1, RAB27A, RAB30, RAB9B, RAC2, RAD17, RAMAC, RAP1GDS1, RARG, RASA1, RBL2, RBMS3, RCBTB2, RCCD1, RFX5, RFX7, RGMB, RHOB, RHOBTB3, RIPK4, RNF157, RNU4-2, RNU4ATAC (PMID 22714537)
- RNU5B-1, RNU5F-1, RP2, RPL10, RPL7AP45, RPS4Y1, RPS4Y2, RPS6KA2, RRAS, S100A11, S1PR3, SCAND3, SCARNA22, SCFD2, SEC14L2, SEC22C, SEL1L3, SEMA3A, SEMA3C, SEMA3F, SEMA7A, SERP2, SERPINA1, SERPINA3, SERPINB7, SETBP1, SETDB2, SETMAR, SFMBT2, SFXN3, SGK1, SH3BGRL, SH3D19, SHISA2, SHROOM3, SIRPA, SKIC3, SLC10A3, SLC12A6, SLC16A14, SLC25A37, SLC25A51, SLC8A1, SLF1, SLIT3, SMAD7, SMAD9, SNAI1, SNORA50A, SNORA56, SNORD116-1, SNORD116-14, SNORD116-15, SNORD116-23, SNORD116-24, SNORD116-25, SNORD41, SNX33, SOX4, SPECC1, SPIN4, SPRY2, SPTLC3, SSR4, ST3GAL1, STARD9, STN1, STX12, SULF2, SUSD5, SV2A, SVEP1, SVIL, SYCP2, SYNM, SYTL3, TBC1D2B, TBC1D8B, TBC1D9, TBCK, TCEAL1, TCEAL3, TCEAL4, TCEAL9, TES, TFPI, TGFB1, TGFB2, TGFBI, TGFBR2, THBD, THRB, TIAM2, TIFA, TLL1, TLR4, TM2D3, TMA7, TMEM128, TMEM156, TMEM218, TMEM45A, TMLHE, TMOD2, TMOD3, TMSB15B, TMX4, TIPE3, TNFRSF21, TNS1, TP53I3, TP53INP1, TPK1, TPM1, TRAPPC13, TRAPPC9, TRIB2, TRIM16L, TRIM55, TRIP4, TRNT1, TRPC4, TRPM7, TSC22D3, TTC23, TTC28, TTLL7, TUBA1A, TUBA4A, TUFT1, TXLNGY, TXNL1, UBE2D3, UBL4A, UFC1, USP12, USP9Y, UTP25, UTY, VAMP7, VASN, VBP1, VDR, VLDLR, VPS28, VPS36, VWA8, WDR41, ZDHHC2, ZEB1 (PMID 22714537)
- ZFHX4, ZFY, ZNF185, ZNF280B, ZNF300, ZNF334, ZNF428, ZNF443, ZNF502, ZNF516, ZNF608, ZNF616, ZNF730, ZNF75D (PMID 22714537)
- IVL (PMID 20006635)

Potassium chromate(VI) results in increased expression of mRNA:
- ABCC5, ABITRAM, ACADSB, ACSS3, ACVR2A, ADAMTS1, ADAMTS5, ADARB1, ADM, AFAP1L1, AFF3, AGTR1, AK5, ALDOC, ALKBH8, ALPP, AMOT, ANAPC1, ANKRD49, ANO4, AP1M2, APBA2, ARFGEF3, ARFIP2, ARHGAP22, ARHGAP28, ARHGEF26, ARRDC4, ARSD, ASRGL1, ATF7IP2, ATP6V0A4, B3GALNT1, BAIAP2L1, BCAT1, BDNF, BKGD, BMPER, BTNL8, C16orf46, MISO1, C4orf50, C5orf22, CACNA2D1, CAD, CADM4, CAPSL, CARD11, CARS1, CASP4, CBR1, CCDC112, CCDC43, CCDC8, CCDC88C, CCN3, CCND1, CD68, CD82, CDCA7L, CDCP1, CDH10, CDH11, CDH6, CDK10, CDT1, CECR2, CEP57, CERS4, CFAP251, CFAP263, CFAP298, CFAP69, CHMP4C, CHORDC1, CHRDL1, CHRM3, CHST10, CHST2, CLCN4, CLDN1, CLGN, CLIC3, CLUH, CNKSR2, CNNM1, COASY, COBLL1, COL12A1, CRACR2A, CUL5, CXCL16, CYBA, CYFIP2, DAP, DCAKD, DENND2D, DEPTOR, DIP2C, DIPK2A, DKK1, DNAJB6, DNAJC7, DPYD, DRC4, DROSHA, DSC2, DSC3, DUSP10, DUSP2, DUSP5P1, E2F5, EFHD1, EGLN3, EIF3F, ELAC2, ELAPOR2, ELAVL2, ELOVL2, ELOVL4, ELOVL7, EMP2, ENPP4, EPB41, EPB41L5, EPCAM, EPHA4, ERCC4, ERMP1, ETV1, ETV4, EXOSC2, EXPH5, FADS2, FAM110B, FAM167A, FAM169A, FAM171B, FAM86FP, FANCA, FAR2, FASTKD3, FBN2, FBXL19-AS1, FERMT1, FHOD3, FLNC, FMN2, FOXG1, FRRS1 (PMID 22714537)
- FZD6, G0S2, GALNT1, GALNT13, GALNT14, GALNT18, GALNT3, GALNT6, GAN, GATA2, GDF6, GDNF, GEMIN5, GFOD3P, GFRA1, GJA5, GLDC, GMPR, GNAZ, GOSR2, GOT1, GPR160, GPR63, GPT2, GREB1L, GRIP1, GTPBP6, GULP1, H2BC12, HAS2, HERC5, HLA-DPB1, HOMER1, HOXA11, HOXC5, HOXC6, HOXC8, HOXC9, HROB, HS6ST1, HSPA12A, HSPA4L, ICE1, ICOSLG, ID2, IFT56, IGF2BP1, IL7R, INHBB, INSR, IRAK1BP1, ISCA1, ITGA4, ITM2A, JPH1, JUP, KANK1, KAT2A, KCNK2, KCNMB4, KCNQ5, KCTD15, KDM4D, KIAA1549, KICS2, KIF18B, KIF5C, KISS1, KIT, KLHL11, KRT18P65, KRT19, KRT33B, KRT34, KRTAP4-7, L1CAM, LAMB3, LINC00665, LINC02693, LPAR3, LRATD2, LRRC7, LSM12, LSP1, LY6E, LYN, LYPD6, LYPD6B, M1AP, MAGEE1, MAL2, MAN1A1, MAP1LC3B2, MAP3K14, MAP3K21, MAP3K5, MARK1, MATN2, MBOAT1, MCM9, MCOLN2, MCOLN3, MCTP2, MEAK7, MERTK, METTL16, METTL22, MFAP3L, MGAT4A, MGAT5, MIR137HG, MIR600HG, MKX, MME, MOB3B, MOCOS, MPP2, MPP7, MRPS18B, MRPS30, MTARC1, MTRR, MVB12B, MX1, MYBBP1A, NAT10, ASPNAT, NEK11, NIBAN1, NIPAL4, NLE1, NLRP10, NMD3, NMU, NNMT, NOTCH1, NOX4, NPAS2, NPPB, NRIP3, NRK, NRXN3, NSUN2, NT5C3A, NT5E, NUBP1, NUP210, OLR1, OR2W3, OSR2 (PMID 22714537)
- OTULINL, OXTR, P2RX5, PADI2, PAX6, PCDH17, PCOLCE2, PDE5A, PDK3, PEG10, PEMT, PERP, PES1, PFAS, PGAM1, PHC1, PHKA1, PHOSPHO2, PLAC8, PLAT, PLCL2, PLCXD1, PLD6, PLK2, PLS1, PMM2, PMP22, PODXL2, POLA1, POLR3G, PPME1, PPP1R9A, PPP2R2B, PRDM1, PRKAA2, PRKAR1B, PRKAR2B, PRKX, PRLR, PRPS2, PRSS12, PRXL2A, PSG1, PSG2, PSG3, PSG5, PSG6, PSG7, PSG9, PTCH1, PTCH2, PTER, PTPMT1, PTPN13, PWP2, PXDN, PYGL, QSOX2, RAB38, RALGDS, RASGRP1, RASGRP3, RAVER2, RBM11, RBP7, RCC1, REEP1, RETREG1, RETREG3, RFC1, RGS7, RNF125, RNF144B, ROPN1L, ROR2, RPS24, RPSA2, RPSAP52, RRP12, RSL1D1, RUNDC1, RUNDC3B, SAMD12, SARM1, SATB1, SATB2, SCARB1, SCARNA9L, SCML2, SELENOM, SEMA3D, SEMA4D, SIM2, SIMC1, SLAIN1, SLC12A8, SLC13A3, SLC16A1, SLC19A1, SLC1A1, SLC25A19, SLC25A6, SLC25A6P2, SLC27A2, SLC35F2, SLC36A4, SLC38A3, SLC46A1, SLC6A15, SLC9A7, SLCO4A1, SLCO4C1, SLFN11, SMCO4, SMO, SNX10, SORD, SPRY1, SPX, SSTR1, STK40, STXBP6, SVIP, SYNGR2, TAF4B, TCOF1, TENM2, TFAP2C, TFAP4, TGM2, TIMP3, TLE4, TLX3, TMEM101, TMEM144, TMEM171, TMEM177, TMEM186, TMEM201, TMEM215, TMEM38B, TMEM39A, TMEM98, TNFRSF11B, TNIK, TOX, TPCN1, TPD52, TRABD2A, TRIM14 (PMID 22714537)
- TRIM24, TRIM36, TRIM59, TSPAN12, TSPAN13, TSPAN9, TUBG2, TXLNG, UCP2, UGT3A2, UGT8, ULBP1, URB1, USP10, USP20, USP28, VCAN, VWDE, WDR17, WDR4, WDR70, WNT5A, XPNPEP3, ZFYVE9, ZNF253, ZNF320, ZNF347, ZNF43, ZNF483, ZNF506, ZNF518B, ZNF528, ZNF556, ZNF572, ZNF626, ZNF671, ZNF677, ZNF701, ZNF702P, ZNF711, ZNF726, ZNF732, ZNF737, ZNF738, ZNF778, ZNF788P, ZNF804A, ZNF83, ZNF876P, ZNF90, ZNF93, ZNF962P, ZPR1, ZSCAN18, ZSCAN5C, ZYG11A (PMID 22714537)
- AAR2, ABL2, ADAM20, ADAMTSL4-AS1, ADRB2, AHCY, AIDA, AKIRIN2, AMH, AMPD1, ANKRD10, ARPC5L, ARRDC3, ASB6, ATF3, ATF4, ATG4D, ATN1, ATP5MGL, ATP6V0C, ATXN2L, CSRNP1, AZIN1, BAAT, BACE1, BAG1, BAG3, BAG4, BAG6, BCL6, BCL7A, BICD2, BPNT2, BRD1, BRPF3, BTF3, BTG1, BUD31, PRMT2IP, C1orf162, C1orf52, C2CD2L, CACNB1, CAMLG, CASC3, CAVIN4, CBLL1, CBX4, CCDC62, CCDC86, CCNB1IP1, CCNL1, CCNT2, CDC25A, CDK5R1, CDKN2AIP, CELP, CIART, CIZ1, CLK1, CLK3, CLP1, COL6A1, COTL1, CREBRF, CREBZF, CRYBB2, CSNK2A2, CYB5D1, CYP27B1, DDIT3, DENND2C, DHFR, DLL4, DNHD1, DNTTIP2, DUSP5, DUSP6, DUSP7, DUSP8, EAF1, ECE1, ECM1, EEF1A1, EFNB2, EGR1, EIF2S3, EIF4A2, EIF4B, ELK1, ELOF1, EMD, EPB41L4A-AS1, EPM2AIP1, ERP29, ERRFI1, ESPNP, ETV3, ETV5, FAM162A, FAM177B, FBXL12, FEM1A, FEM1C, FGF18, FKBP10, FKBP9, FNDC7, FOS, FOSB, FRS2, FUCA2, FXYD5, FZD1, GAA, GADD45A, GAL, GCC1, GDF9, GNL3, GNRH1, GPATCH4, GPR21, GTF3C4, GUSB, HAPLN3, HAPSTR1, HBEGF, HECA, HES1, HEXIM1, HHEX, HK2, HMGA1, HMGB1, HMX3, HNRNPH1, HOXB9, IDI2-AS1, IER2, IFNLR1, IL11, IL27RA, IMPG2, IP6K2, IRS2, ISL2, ITGB1BP2, ITPRIP, KANSL2 (PMID 22079256)
- KBTBD2, KCTD10, KHDC4, KLF10, KLF4, KLHL15, KLHL18, KLHL21, KLHL26, KLRA1P, LATS2, LEAP2, LENG8, LGALS3BP, LINC00324, LINC02210, LOX, LRRC8A, LRRFIP1, LSMEM1, LSR, MAFF, MAFG, MAN2A2, MAP1LC3B, MAPRE3, MED26, MED9, MEX3C, MFGE8, MIEF1, MKRN1, MMP1, MOAP1, MRPS2, MTRF1L, MYLIP, MYSM1, MT-ND6, NDRG1, NEXN-AS1, NFIL3, NFKBIB, NFYA, NGRN, NOB1, NOCT, NOLC1, NOP53, NR4A1, NR4A2, NR4A3, NUDT4, NXF1, NXPH4, ONECUT2, OSER1, OVGP1, PLBD2, PABPC1, PABPC3, PABPC4, PARP6, PCDH10, PCF11, PCGF2, PDK1, PDRG1, PDXP, PELI1, PER2, PFKFB3, PHKG1, PHLDA2, PID1, PIGA, PLAGL1, PLIN2, PLOD3, PMAIP1, PMS2P3, PNN, PNP, PNPLA2, POLE3, POLR1D, POLR1F, POU5F1B, PPDPF, PPP1R15A, PPP1R18, PPRC1, PRKCSH, PRO2268, PRPF38B, PTAFR, PTGDS, PTP4A1, PYGM, RAB11FIP5, RAB12, RAB1C, RAB33B, RAC1, RAET1G, RASL11A, RBM15B, RCL1, RGCC, RGS2, RHBDD2, RIOK3, RLF, RMND5A, RND1, RNF6, RP9, RPL10, RPL13, RPL14, RPL18A, RPL27A, RPL27AP6, RPL28, RPL34, RPL37, RPL37A, RPL5, RPP25, RPS3A, RPSAP15, RPUSD4, RRH, RRP8, RSRC2, SAFB2, SAP18, SAT1, SAT2, SCAND3, SCD, SCML1, SCRT1, SELENON, SELPLG, SERTAD1, SERTAD2, SF1, SF3B4, CLASRP (PMID 22079256)
- SGK1, SIDT2, SIK1, SIX4, SLC25A2, SLC25A36, SLC2A1, SLC2A3, SLC30A1, SLC6A13, SLC6A8, SLC7A6OS, SMOX, SNAI1, SNHG12, SNHG29, SNHG32, SNIP1, SNORA1, SNORA14B, SNORA28, SNORA29, SNORA2A, SNORA33, SNORA3B, SNORA41, SNORA54, SNORA55, SNORA5A, SNORA5C, SNORA6, SNORA60, SNORA69, SNORA74A, SNORA75, SNORD12C, SNORD13P2, SNORD15A, SNORD1A, SNORD20, SNORD21, SNORD28, SNORD30, SNORD38A, SNORD38B, SNORD42A, SNORD42B, SNORD43, SNORD44, SNORD45C, SNORD49A, SNORD49B, SNORD4A, SNORD4B, SNORD50A, SNORD50B, SNORD51, SNORD53, SNORD54, SNORD55, SNORD58A, SNORD6, SNORD63, SNORD73A, SNORD74, SNORD75, SNORD77, SNORD78, SNORD79, SNORD82, SNORD83B, SNORD95, SNORD96A, SOWAHC, SPANXA2-OT1, SPATA31G1, SPMIP6, SPRED2, SPRY4, SPTY2D1, SQSTM1, SRRM1, SRSF6, SSBP3-AS1, SSRP1, STC2, SUMO4, SUZ12P1, SYCE2, SYF2, TAF1D, TAS2R4, TBR1, TBX3, TCAF2, TERF2IP, TFAM, TGFBI, THAP5, THSD1P1, TMEM11, TMX4, TNFRSF10D, TOB1, TOMM20, TPP1, TPTEP1, TRAPPC2L, TRIB1, TRIM46, TRPV1, TSC22D2, TSR1, TSR2, TUFM, TWNK, TXNL4B, UBALD2, UBFD1, UBQLN2, UBQLN4, UPF3B, UQCRB, USP36, UTP14A, UTP3, VCPKMT, VDAC2, VEGFA, WARS1, WASF2, YARS1, YBX1P2, YRDC, YTHDC1, YTHDF1, YWHAG, ZCCHC3, ZFAND2A, ZFAS1, ZFP36L2, ZKSCAN1, ZNF12, ZNF14, ZNF160, ZNF296, ZNF367, ZNF37A, ZNF408, ZNF442 (PMID 22079256)
- ZNF473, ZNF551, ZNF57, ZNF574, ZNF622, ZNF77, ZNF791, ZNF830, ZRSR2P1, ZSCAN9 (PMID 22079256)
- BCL2L11, BCL9, CDKN2D, CXCR4, ENO2, FABP3, GPM6B, MAP3K7CL, MTSS1, PDE3A, PILRA, TFR2, TNFRSF25, ZBTB10 (PMID 17382205)

Potassium chromate(VI) results in increased expression of protein modified form:
- ATM, CASP7, CHEK2, TP53, TRIM28 (PMID 25977998)

Potassium chromate(VI) results in decreased activity of protein:
- CAT, G6PD, GSR (PMID 7753043)

Potassium chromate(VI) results in increased phosphorylation of protein:
- MAPK1, MAPK8 (PMID 10910949)
- CHEK2 (PMID 25977998)

Potassium chromate(VI) affects the localization of protein:
- ARNT (PMID 17382205)

Potassium chromate(VI) results in increased activity of protein:
- ATM (PMID 25977998)

Potassium chromate(VI) results in increased methylation of protein:
- H3-4 (PMID 19371620)

Potassium chromate(VI) results in increased stability of protein:
- HIF1A (PMID 17382205)

Potassium chromate(VI) results in increased cleavage of protein:
- PARP1 (PMID 25977998)

Potassium chromate(VI) results in increased expression of protein:
- TP53 (PMID 25977998)

Interactions in context:
- [potassium chromate(VI) co-treated with epigallocatechin gallate] results in decreased expression of AAMDC mRNA (PMID 22079256)
- [potassium chromate(VI) co-treated with epigallocatechin gallate] results in increased expression of AAR2 mRNA (PMID 22079256)
- [potassium chromate(VI) co-treated with epigallocatechin gallate] results in decreased expression of AASDH mRNA (PMID 22079256)
- [potassium chromate(VI) co-treated with epigallocatechin gallate] results in decreased expression of ABCC10 mRNA (PMID 22079256)
- [potassium chromate(VI) co-treated with epigallocatechin gallate] results in decreased expression of ABCC5 mRNA (PMID 22079256)
- [potassium chromate(VI) co-treated with epigallocatechin gallate] results in decreased expression of ABCD3 mRNA (PMID 22079256)
- [potassium chromate(VI) co-treated with epigallocatechin gallate] results in decreased expression of ABCE1 mRNA (PMID 22079256)
- [potassium chromate(VI) co-treated with epigallocatechin gallate] results in decreased expression of ABHD6 mRNA (PMID 22079256)
- [potassium chromate(VI) co-treated with epigallocatechin gallate] results in increased expression of ABL2 mRNA (PMID 22079256)
- [potassium chromate(VI) co-treated with epigallocatechin gallate] results in decreased expression of ABR mRNA (PMID 22079256)
- [potassium chromate(VI) co-treated with epigallocatechin gallate] results in decreased expression of ACADM mRNA (PMID 22079256)
- [potassium chromate(VI) co-treated with epigallocatechin gallate] results in decreased expression of ACAP2 mRNA (PMID 22079256)
- [potassium chromate(VI) co-treated with epigallocatechin gallate] results in decreased expression of ACOT13 mRNA (PMID 22079256)
- [potassium chromate(VI) co-treated with epigallocatechin gallate] results in decreased expression of ACTR10 mRNA (PMID 22079256)
- [potassium chromate(VI) co-treated with epigallocatechin gallate] results in decreased expression of ADAM19 mRNA (PMID 22079256)
- [potassium chromate(VI) co-treated with epigallocatechin gallate] results in increased expression of ADAM20 mRNA (PMID 22079256)
- [potassium chromate(VI) co-treated with epigallocatechin gallate] results in decreased expression of ADAMTS12 mRNA (PMID 22079256)
- [potassium chromate(VI) co-treated with epigallocatechin gallate] results in decreased expression of ADAMTS15 mRNA (PMID 22079256)
- [potassium chromate(VI) co-treated with epigallocatechin gallate] results in decreased expression of ADAMTS5 mRNA (PMID 22079256)
- [potassium chromate(VI) co-treated with epigallocatechin gallate] results in increased expression of ADAMTSL4-AS1 mRNA (PMID 22079256)
- [potassium chromate(VI) co-treated with epigallocatechin gallate] results in decreased expression of ADARB1 mRNA (PMID 22079256)
- [potassium chromate(VI) co-treated with epigallocatechin gallate] results in decreased expression of ADAT1 mRNA (PMID 22079256)
- [potassium chromate(VI) co-treated with epigallocatechin gallate] results in decreased expression of ADRA1B mRNA (PMID 22079256)
- [potassium chromate(VI) co-treated with epigallocatechin gallate] results in increased expression of ADRB2 mRNA (PMID 22079256)
- [potassium chromate(VI) co-treated with epigallocatechin gallate] results in decreased expression of ADSS2 mRNA (PMID 22079256)
- [potassium chromate(VI) co-treated with epigallocatechin gallate] results in decreased expression of AFF1 mRNA (PMID 22079256)
- [potassium chromate(VI) co-treated with epigallocatechin gallate] results in decreased expression of AFG1L mRNA (PMID 22079256)
- [potassium chromate(VI) co-treated with epigallocatechin gallate] results in decreased expression of AGAP1 mRNA (PMID 22079256)
- [potassium chromate(VI) co-treated with epigallocatechin gallate] results in decreased expression of AGL mRNA (PMID 22079256)
- [potassium chromate(VI) co-treated with epigallocatechin gallate] results in decreased expression of AGPS mRNA (PMID 22079256)
- [potassium chromate(VI) co-treated with epigallocatechin gallate] results in decreased expression of AGTR1 mRNA (PMID 22079256)
